Variant: GIPC1 mutation
KEGG variant 10755v1, Homo sapiens
Type: Loss of function
Gene: GIPC1  PDZ domain-containing protein GIPC1 isoform 1

Variations:
  mutation; OmimVar: 605072

Networks:
  Cytoskeleton in neurons (nt06541)

Diseases:
  Oculopharyngodistal myopathy (H02513)

References:
  Deng J et al. Expansion of GGC Repeat in GIPC1 Is Associated with Oculopharyngodistal Myopathy. Am J Hum Genet 106:793-804 (2020) doi:10.1016/j.ajhg.2020.04.011
